# Medium-chain specific acyl-CoA dehydrogenase, mitochondrial (gene ACADM, UniProt P11310, HMDBP00104, locus 1p31); also called MCAD

Organism: Homo sapiens
EC: 1.3.8.7
Location: Mitochondrion matrix
General function: Involved in acyl-CoA dehydrogenase activity
Specific function: This enzyme is specific for acyl chain lengths of 4 to 16.
Domains: Acyl-CoA_dh_1 (PF00441), Acyl-CoA_dh_M (PF02770), Acyl-CoA_dh_N (PF02771)

## Reactions
A medium-chain acyl-CoA+electron-transfer flavoprotein = a medium-chain trans-2,3-dehydroacyl-CoA+reduced electron-transfer flavoprotein (experimental data)
reaction R00924 (experimental data)
reaction R01175 (experimental data)
reaction R01279 (experimental data)
Isobutyryl-CoA+Acceptor = Methacrylyl-CoA+Reduced acceptor (experimental data; R02661)
(S)-2-Methylbutanoyl-CoA+Acceptor = Tiglyl-CoA+Reduced acceptor (experimental data; R03172)
reaction R03777 (experimental data)
reaction R03857 (experimental data)
reaction R03990 (experimental data)
reaction R04095 (experimental data)
Electron-transferring flavoprotein + Propionyl-CoA = Reduced electron-transferring flavoprotein + Acrylyl-CoA (experimental data; R04432)
reaction R04751 (experimental data)
reaction R04754 (experimental data)

## Pathways
2-Methyl-3-Hydroxybutryl CoA Dehydrogenase Deficiency (SMP00137); 3-Hydroxy-3-Methylglutaryl-CoA Lyase Deficiency (SMP00138); 3-hydroxyisobutyric acid dehydrogenase deficiency (SMP00521); 3-hydroxyisobutyric aciduria (SMP00522); 3-Methylcrotonyl Coa Carboxylase Deficiency Type I (SMP00237); 3-Methylglutaconic Aciduria Type I (SMP00139); 3-Methylglutaconic Aciduria Type III (SMP00140); 3-Methylglutaconic Aciduria Type IV (SMP00141); beta-Alanine metabolism (map00410); Beta-Ketothiolase Deficiency (SMP00173); Carnitine palmitoyl transferase deficiency (I) (SMP00538); Carnitine palmitoyl transferase deficiency (II) (SMP00541); Ethylmalonic Encephalopathy (SMP00181); Fatty acid Metabolism (SMP00051); fatty acid metabolism; Glutaric Aciduria Type I (SMP00185); Isobutyryl-coa dehydrogenase deficiency (SMP00523); Isovaleric acidemia (SMP00524); Isovaleric Aciduria (SMP00238); Long chain acyl-CoA dehydrogenase deficiency (LCAD) (SMP00539); Malonic Aciduria (SMP00198); Malonyl-coa decarboxylase deficiency (SMP00502); Maple Syrup Urine Disease (SMP00199); Medium chain acyl-coa dehydrogenase deficiency (MCAD) (SMP00542); Methylmalonate Semialdehyde Dehydrogenase Deficiency (SMP00384); Methylmalonic Aciduria (SMP00200); Methylmalonic Aciduria Due to Cobalamin-Related Disorders (SMP00201); Mitochondrial Beta-Oxidation of Medium Chain Saturated Fatty Acids (SMP00481); mitochondrial fatty acid beta-oxidation; PPAR signaling pathway (map03320); Propanoate metabolism (map00640); Propanoate metabolism (map00640); Propionic Acidemia (SMP00236); Short Chain Acyl CoA Dehydrogenase Deficiency (SCAD Deficiency) (SMP00235); Trifunctional protein deficiency (SMP00545); Valine, leucine and isoleucine degradation (map00280); Valine, leucine and isoleucine degradation (map00280); Very-long-chain acyl coa dehydrogenase deficiency (VLCAD) (SMP00540)

## Associated metabolites
Propionyl-CoA; Acrylyl-CoA; Crotonoyl-CoA; Butyryl-CoA; trans-2-Hexenoyl-CoA; Hexanoyl-CoA; (2E)-Octenoyl-CoA; Octanoyl-CoA; (2E)-Decenoyl-CoA; Decanoyl-CoA (n-C10:0CoA); (2E)-Dodecenoyl-CoA; Lauroyl-CoA; (2E)-Tetradecenoyl-CoA; Tetradecanoyl-CoA; (2E)-Hexadecenoyl-CoA; Palmityl-CoA; Isovaleryl-CoA; Isobutyryl-CoA; 3-Methylcrotonyl-CoA; Methacrylyl-CoA; FAD; FADH; Tiglyl-CoA; Heptadecanoyl CoA; Stearoyl-CoA; Eicosanoyl-CoA; Acetyl-CoA; Pentanoyl-CoA; Heptanoyl-CoA; Nonanoyl-CoA; Undecanoyl-CoA; Tetracosanoyl-CoA; Glutaconyl-CoA; 3Z-dodecenoyl-CoA; 2-Methylhexanoyl-CoA; Pristanoyl-CoA; 2-Methylbutyryl-CoA; trans-Octadec-2-enoyl-CoA; trans-3-Decenoyl-CoA

## Gene Ontology
Biological process: liver development; response to drug; response to nutrient; response to starvation; response to glucocorticoid stimulus; protein homotetramerization; carnitine metabolic process, CoA-linked; fatty acid beta-oxidation using acyl-CoA dehydrogenase; cardiac muscle cell differentiation; carnitine biosynthetic process; glycogen biosynthetic process; medium-chain fatty acid catabolic process; post-embryonic development; regulation of gluconeogenesis; response to cold; response to copper ion
Cellular component: mitochondrial membrane; mitochondrial matrix; axon
Function: binding; catalytic activity; nucleoside binding; purine nucleoside binding; adenyl nucleotide binding; oxidoreductase activity; fad or fadh2 binding; oxidoreductase activity, acting on the ch-ch group of donors; acyl-coa dehydrogenase activity
Molecular function: flavin adenine dinucleotide binding; fatty-acyl-CoA binding; identical protein binding; isomerase activity; medium-chain-acyl-CoA dehydrogenase activity
Process: metabolic process; oxidation reduction

## References
PMID 14702039, PMID 15489334, PMID 16710414, PMID 19608861, PMID 16959974, PMID 3035565, PMID 1731887, PMID 2393404, PMID 8823176, PMID 15159392, PMID 15975918, PMID 1363805, PMID 2394825, PMID 2251268, PMID 1684086, PMID 1902818, PMID 1671131, PMID 8198141, PMID 7603790, PMID 7929823, PMID 9158144, PMID 9882619, PMID 10767181, PMID 11349232, PMID 11409868, PMID 11486912